Operon: ddlA
Organism: Escherichia coli K-12 MG1655
Source: RegulonDB 14.5
Location: 399829-400923, reverse strand
Promoter sequences: the transcription start is the capital letter

Genes in order:
1. ddlA (b0381): D-alanine—D-alanine ligase A

Transcription units:
- ddlA; repressed by Nac. Weak evidence, PMID 21070640.
